TEK (TEK receptor tyrosine kinase)
Homo sapiens, PhosphoSitePlus regulatory sites

Protein type: EC 2.7.10.1; KINASE; Kinase, protein; Membrane protein, integral; Protein kinase, TK; Protein kinase, tyrosine (receptor)
UniProt: Q02763

Modified sites with a known effect (5):
- Y897 phosphorylation: GACEHRGyLYLAIEY | domain PK_Tyr_Ser-Thr | function: enzymatic activity, inhibited | PMID 11080633
- Y992 phosphorylation: LSRGQEVyVKKTMGR | domain PK_Tyr_Ser-Thr | function: activity, induced; protein conformation | PMID 25320242; 28396439
- Y1102 phosphorylation: MLEERKTyVNTTLYE | function: molecular association, regulation; enzymatic activity, induced | process: cell adhesion, altered | protein binding: SHC1 (effect not reported) | PMID 14665640; 20973951
- Y1108 phosphorylation: TYVNTTLyEKFTYAG | function: enzymatic activity, induced | PMID 20973951
- S1119 phosphorylation: TYAGIDCsAEEAA__ | function: activity, induced; enzymatic activity, induced | note: personal communication from Dr Chris Kontos , Duke University; activation promoted tight-junction stabilization and endothelial barrier protective effects | PMID 25320242
